Goffin2010_L_plantarum_Metabolism (BioModels MODEL1011090000): Arginine and Proline Metabolism
Organism: Lactiplantibacillus plantarum
4 reactions and 4 genes.

reaction | equation | compartment | EC | gene rule | PMID
ACODA: acetylornithine deacetylase | N2 Acetyl L ornithine + H2O => Acetate + L Ornithine | cytosol | 3.5.1.16 | lp_0488 | -
OCBT: ornithine carbamoyltransferase | Carbamoyl phosphate + L Ornithine <=> L Citrulline + H + Phosphate | cytosol | 2.1.3.3 | lp_0532 | -
ARGTRS: Arginyl tRNA synthetase | L Arginine + ATP + tRNA Arg => AMP + L Arginyl tRNA Arg + H + Diphosphate | cytosol | 6.1.1.19 | lp_1391 | -
MTAN: methylthioadenosine nucleosidase | 5 Methylthioadenosine + H2O => 5 Methylthio D ribose + Adenine | cytosol | 3.2.2.16 | lp_2181 | -